ST3GAL4 (ST3 beta-galactoside alpha-2,3-sialyltransferase 4)
Signalling relations curated in SPIKE. Organism: Homo sapiens.

- Interacts with: ARHGDIA (IP) [PMID 16169070]